Possible Homo sapiens genes, matched automatically to the figure's text: SMO, MYC, SNAI1, CCNB1
Possible Mus musculus genes, matched automatically to the figure's text: Shh, Ihh, Dhh, Smo, Myc, Snai1, Ccnb1

Caption: The Hedgehog signaling pathway. In canonical HH signaling, HH ligands (SHH, IHH or DHH) bind to the PTCH transmembrane receptor, which relieves the inhibition of the transmembrane protein SMO and induces the GLI family of transcription factors (GLI1, GLI2, and GLI3) to enter the nucleus to regulate downstream gene transcription. Abbreviations: CDK, cyclin‐dependent kinase; DHH, desert hedgehog; HH, hedgehog; IHH, Indian hedgehog; MMP, matrix metalloproteinase; MYC, MYC proto‐oncogene, bHLH transcription factor; PTCH, patched; SHH, sonic hedgehog; SMO, smoothened; SNAI1, snail family transcriptional repressor 1
Paper: Emerging agents that target signaling pathways to eradicate colorectal cancer stem cells. Valdenizia R. Silva, et al. Cancer Commun (Lond). 2021 Dec;41(12):1275-1313. PMC8696218, F3
Pathway figure: Emerging agents that target signaling pathways to eradicate colorectal cancer stem cells
